histamine biosynthesis

Organism: Mus musculus
Source: MouseCyc (gene list; steps from MetaCyc)

Identifier: PWY-6173
Pathway class: Amide, Amidine, Amine, and Polyamine Biosynthesis
Expected taxonomic range: Metazoa; Bacteria
References: PMID 15964650, 8096176, 9050235, 17887985, 12716972, 15173430, 2745463, 18377770, 2033044, 17220267, 12010554, 17982051, 18756395, 18065614, 15817789, 16364195, 8387991, 15612036, 16547811, 16648665, 12763012, 9790568, 10867060, 11243783, 12102747, 15583342

Summary (from the reference record of this pathway):
General Background

histamine is a biologically active diamine with important roles in animals. In mammals it is involved in the immune response, gastric secretion, neurotransmission and cell growth. histamine metabolism includes its biosynthesis, degradation, storage, secretion and receptor interaction. Most current anti-histamine drugs interfere with cellular receptor interaction (reviewed in [PMID 15612036, 18377770]). The transport and compartmentalization of histamine in relevant cell types is an important area about which little is currently known [PMID 16648665]. In some mammalian cells, it has been suggested that histamine and polyamine metabolism may be interrelated (reviewed in [PMID 16364195]). See pathway histamine degradation.

The enzyme histidine decarboxylase is responsible for histamine biosynthesis from L-histidine. In humans, L-histidine is considered to be an essential amino acid that must be obtained in the diet, because the human genome lacks L-histidine biosynthetic enzymes [PMID 15173430, 10867060]. Histidine decarboxylase is of interest as a drug target [PMID 16547811] due to the role of histamine in pathological states such as inflammatory, neurological and neuroendocrine diseases, as well as osteoporosis and some neoplasias. However, the mammalian enzyme has not yet been fully structurally characterized due to its instability in purified preparations (reviewed in [PMID 15612036]). Histidine decarboxylase knockout mice have been constructed and studied, giving new insights into the role of histamine in physiological processes [PMID 12763012, 12716972, 17982051]. In Drosophila, histamine is a photoreceptor transmitter and a histidine decarboxylase homolog has been demonstrated by genetic studies [PMID 8096176].

In both Gram-negative and Gram-positive bacteria, strains of some species have been shown to produce inducible histidine decarboxylases. These enzymes are responsible for instances of histamine poisoning resulting from the toxic effects of ingesting spoiled food containing high levels of histamine (in [PMID 18756395]). Reports of histamine contamination in food, especially fish [PMID 17220267] and fermented food including wine [PMID 18065614], make this a significant economic issue, as well as a significant health risk (in [PMID 15964650]). As an aid in the assay of histamine in food and wine, a histamine dehydrogenase with high specificity for histamine as substrate has been characterized from Rhizobium sp. [PMID 15964650].

Physiologically, histidine decarboxylase is thought to have a role in metabolic energy generation and/or pH regulation of growth. In lactobacilli synthesis and secretion of histamine counters the lowering of pH by lactic acid that is produced during growth and allows denser cell growth ([PMID 8387991] and in [PMID 11243783]). In Lactobacillus buchneri the histidine decarboxylase gene cluster was found to contain four genes, one of which (hdcC) encodes a putative histidine/histamine antiporter [PMID 15817789].

About This Pathway

In animals, L-histidine can be taken up by membrane transporters in relevant cell types (reviewed in [PMID 9790568, 9050235] and converted to histamine by histidine decarboxylase. During inflammatory reactions, large amounts of histamine are released from effector cells (mast cells and basophils) where it is stored in intracellular granules. Mast cells and basophils contain the highest amounts of histamine and histidine decarboxylase, but other cell types also contain histidine decarboxylase and can release histamine immediately after its synthesis. The enzyme can be modulated by a variety of stimuli in vivo including allograft rejection, infection, inflammation and stimulation by lipopolysaccharide (in [PMID 17982051] and reviewed in [PMID 12102747]).

In mammals and some Gram-negative bacteria (for example Raoultella planticola, Enterobacter aerogenes, Morganella morganii) histidine decarboxylase is a pyridoxal 5'-phosphate-dependent enzyme [PMID 15583342]. However, some Gram-positive bacteria (for example Lactobacillus sp. 30A, Clostridium perfringens, Tetragenococcus muriaticus, Pediococcus parvulus, Staphylococcus capitis, Oenococcus oeni, Photobacterium damselae) have a histidine decarboxylase that is a pyruvoyl-containing enzyme with a different reaction mechanism [PMID 2745463, 12010554, 17887985, 18065614, 17220267]. The mammalian enzymes appear to undergo post-translational proteolysis to produce active forms. Reviewed in [PMID 15612036].

Steps:
1. H+ + L-histidine => CO2 + histamine (EC 4.1.1.22; HISTIDINE-DECARBOXYLASE-RXN)

Genes (1): Hdc
